PsrA - Ralstonia
Ralstonia, RegPrecise 3

Biological process: Fatty acid degradation
Effector: Oleate
Regulator family: TetR
Regulator type: Transcription factor
Regulation mode: repressor
Genomes: Cupriavidus taiwanensis (6 genes); Ralstonia eutropha JMP134 (6 genes); Ralstonia metallidurans CH34 (5 genes); Ralstonia solanacearum GMI1000 (3 genes); Ralstonia eutropha H16 (6 genes); Ralstonia pickettii 12J (3 genes)
Most common sites: CATCAAACGCGGGTATGATG, CTTCGTACAGCTGTTTCAAG, GATCAAACGCGGGTATGATG, ATTAGAGCAGGCATTCGAAT, TTTAAAACATCCGTTCCTAA, TTTCAAACGTCTGTTCCTAA

Regulated gene orthologs, most conserved first:
- fabG (3-oxoacyl-[acyl-carrier protein] reductase (EC 1.1.1.100)): 6 of 6 genomes (RALTA_A2070, Reut_A2263, Rmet_2428, RS04930, H16_A2567, Rpic_0416)
- psrA (Transcriptional regulator for fatty acid degradation PsrA, TetR family): 5 of 6 genomes (RALTA_A3194, Reut_A3446, RS04928, H16_A3736, Rpic_0418)
- fabH (3-oxoacyl-[acyl-carrier-protein] synthase, KASIII (EC 2.3.1.41)): 4 of 6 genomes (RALTA_A2072, Reut_A2265, Rmet_2430, H16_A2569)
- fabD (Malonyl CoA-acyl carrier protein transacylase (EC 2.3.1.39)): 4 of 6 genomes (RALTA_A2071, Reut_A2264, Rmet_2429, H16_A2568)
- acpP (Acyl carrier protein): 4 of 6 genomes (RALTA_A2069, Reut_A2262, Rmet_2427, H16_A2566)
- fabF (3-oxoacyl-[acyl-carrier-protein] synthase, KASII (EC 2.3.1.41)): 4 of 6 genomes (RALTA_A2067, Reut_A2261, Rmet_2426, H16_A2565)
- fadE (Acyl-CoA dehydrogenase, short-chain specific (EC 1.3.99.2)): 2 of 6 genomes (RS04929, Rpic_0417)
